# CHCHD10
Organism: Homo sapiens
Identifier: Q8WYQ3
Protein name: Coiled-coil-helix-coiled-coil-helix domain-containing protein 10, mitochondrial

Regulation collected from pathway and interaction resources:
- Binding partners, no direction known: CHCHD2 [HINT, IntAct; PMID 27499296, 30084972, 30496485, 30530185]

Intercellular roles and location: intracellular